Pathway figure: Schematic diagram showing how PM increases AREG-dependent glutamine metabolism and lung cancer proliferation
Paper: Particulate matter facilitates amphiregulin-dependent lung cancer proliferation through glutamine metabolism. Ya-Jing Jiang, et al. Int J Biol Sci. 2024;20(8). PMC11186359, F8
Text mining of the figure suggests these Homo sapiens genes: AREG, EGFR, SLC1A5, MTOR

Caption: A schematic diagram showing how PM increases AREG-dependent glutamine metabolism and lung cancer proliferation. Long-term exposure to PM leads to increased AREG expression, which in turn induces SLC1A5 expression through the EGFR/PI3K/AKT/mTOR signaling pathway. The upregulation of SLC1A5 facilitates the accumulation of glutamine-derived TCA cycle metabolites, thereby promoting lung cancer cell growth and proliferation
